MNXR181986: DLACTDEHYDROGFAD-RXN.c.metaexp.CPD-9957_UBIQUINONE-9

Reaction: ubiquinol-9 (MNXM1094084) + pyruvate (MNXM23) = ubiquinone-9 (MNXM1363635) + (R)-lactate (MNXM1371362)
Mass and charge balanced.
Compounds:
- ubiquinol-9 (MNXM1094084; chebi:84424), C54H84O4, charge 0, SMILES COC1=C(O)C(C)=C(C/C=C(\C)CC/C=C(\C)CC/C=C(\C)CC/C=C(\C)CC/C=C(\C)CC/C=C(\C)CC/C=C(\C)CC/C=C(\C)CCC=C(C)C)C(O)=C1OC
- pyruvate (MNXM23; chebi:15361), C3H3O3, charge -1, SMILES CC(=O)C(=O)[O-]
- ubiquinone-9 (MNXM1363635; chebi:18160), C54H82O4, charge 0, SMILES COC1=C(OC)C(=O)C(C/C=C(\C)CC/C=C(\C)CC/C=C(\C)CC/C=C(\C)CC/C=C(\C)CC/C=C(\C)CC/C=C(\C)CC/C=C(\C)CCC=C(C)C)=C(C)C1=O
- (R)-lactate (MNXM1371362; chebi:16004), C3H5O3, charge -1, SMILES C[C@@H](O)C(=O)[O-]
EC numbers: 1.1.-.-

The same reaction in each source database:
- ModelSEED rxn36707 (DLACTDEHYDROGFAD-RXN.c.metaexp.CPD-9957_UBIQUINONE-9): D-Lactate + Ubiquinone-9 = Pyruvate + ubiquinol(9)
- ModelSEED rxn36712 (DLACTDEHYDROGFAD-RXN.p.metaexp.CPD-9957_UBIQUINONE-9): D-Lactate + Ubiquinone-9 = Pyruvate + ubiquinol(9)
- ModelSEED rxn37596 (DLACTDEHYDROGFAD-RXN.w.plantexp.CPD-9957_UBIQUINONE-9): D-Lactate + Ubiquinone-9 = Pyruvate + ubiquinol(9)
